superpathway of coenzyme A biosynthesis I (bacteria)

Organism: Escherichia coli K-12 MG1655
Source: EcoCyc 27.1

Identifier: PANTOSYN-PWY
Pathway class: Coenzyme A Biosynthesis; Vitamins Biosynthesis
Sub-pathways: β-alanine biosynthesis III; coenzyme A biosynthesis I (bacteria); phosphopantothenate biosynthesis I
Linked pathways: 3-methyl-2-oxobutanoate -> L-valine biosynthesis; (R)-pantothenate -> pantothenate:Na+ symporter
Evidence: experimental
References: PMID 18173393

Reaction steps:
[β-alanine biosynthesis III]
1. H+ + L-aspartate => β-alanine + CO2 (EC 4.1.1.11; ASPDECARBOX-RXN)
   enzyme: aspartate 1-decarboxylase, encoded by panD (b0131); inhibited by sodium tetrahydridoborate, D-cycloserine, D-serine (competitive), acetyl-CoA-bound PanD maturation factor, hydroxylamine, hydrazine; Km L-aspartate 151 µM; kcat L-aspartate 0.57 /s; evidence: experimental, PMID 6767707, 9169598, 25910242. Note: The enzyme was first purified from E. coli W [PMID 381298].
[phosphopantothenate biosynthesis I]
2. a 5,10-methylene-tetrahydrofolate + 3-methyl-2-oxobutanoate + H2O <=> 2-dehydropantoate + a tetrahydrofolate-glutamate (EC 2.1.2.11; 3-CH3-2-OXOBUTANOATE-OH-CH3-XFER-RXN)
   enzyme: 3-methyl-2-oxobutanoate hydroxymethyltransferase, encoded by panB (b0134); cofactors: Mg2+; inhibited by (R)-pantoate, pyruvate, L-valine, 3-methyl-2-butanone, formaldehyde, coenzyme A, (R)-pantothenate, isovalerate, D-valine, tetrahydropteroyl mono-L-glutamate; Km a 5,10-methylene-tetrahydrofolate 180 µM, 2-dehydropantoate 150 µM, 2-dehydropantoate 160 µM, 3-methyl-2-oxobutanoate 1100 µM; evidence: experimental, PMID 776976, 6463, 8096212. Note: The forward and reverse reactions occur at similar Vmax [PMID 6463].  The enzyme requires the l-isomer of THF, but it can utilize conjugates containing 1-6 additional glutamate residues, such as tetrahydropteroylpentaglutamate, tetrahydropteroyltetraglutamate and tetrahydropteroyltriglutamate. The specificity for the ketoacid substrate is not as strict; α-ketobutyrate, α-ketovalerate and α-keto-β-methylvalerate could all replace 2-oxo-isovalerate as substrates [PMID 6463].
3. H+ + 2-dehydropantoate + NADPH => (R)-pantoate + NADP+ (EC 1.1.1.169; 2-DEHYDROPANTOATE-REDUCT-RXN)
   enzyme: 2-dehydropantoate 2-reductase, encoded by panE (b0425); inhibited by NADP+ (competitive), (R)-pantoate (noncompetitive); Km NADPH 7.3 µM, 2-dehydropantoate 30 µM, 2-dehydropantoate 60 µM, NADPH 20 µM, 2-dehydropantoate 120 µM, NADPH 4 µM, NADP+ 7 µM, (R)-pantoate 260 µM; kcat 2-dehydropantoate 40 /s, NADPH 25 /s; evidence: experimental, PMID 10553653, 10736170, 11123955, 11724562, 14503879, 17229734. Note: The enzyme can be assayed in both reaction directions, but the apparent equilibrium constant of 676 indicates that physiologically the enzyme functions in the direction of pantoate formation [PMID 10736170].
   enzyme: 2-dehydropantoate 2-reductase, encoded by ilvC (b3774); Km 2-dehydropantoate 170 µM; kcat 2-dehydropantoate 0.194 /s; evidence: experimental, PMID 10553653, 15654896
4. β-alanine + (R)-pantoate + ATP => H+ + (R)-pantothenate + diphosphate + AMP (EC 6.3.2.1; PANTOATE-BETA-ALANINE-LIG-RXN)
   enzyme: pantothenate synthetase, encoded by panC (b0133); cofactors: K+, Mg2+; inhibited by 3,3-dimethyl-2-oxobutyric acid 5-(6-aminopurin-9-yl)-3,4-dihydroxytetrahydrofuran-2-ylmethyl ester (competitive); Km ATP 1750 µM, (R)-pantoate 1450 µM, β-alanine 310 µM; kcat β-alanine 2 /s, β-alanine 1.4 /s; evidence: experimental, PMID 7037743, 16990935, 17040917. Note: The enzyme was first purified from E. coli W [PMID 12999714, 13031681] and B [PMID 780351, 357689, 374975]. Few biochemical studies of the pure enzyme from E. coli K-12 have been done.
5. (R)-pantothenate + ATP => H+ + (R)-4'-phosphopantothenate + ADP (EC 2.7.1.33; PANTOTHENATE-KIN-RXN)
   enzyme: pantothenate kinase, encoded by coaA (b3974); cofactors: Mg2+; inhibited by N5-Pan (competitive), coenzyme A (competitive), N7-Pan (competitive); Km ATP 93 µM, (R)-pantothenate 660 µM, N7-Pan 124 µM, (R)-pantothenate 9 µM, (R)-pantothenate 41 µM, (R)-pantothenate 21 µM, (R)-pantothenate 26.7 µM, N5-Pan 140 µM, (R)-pantothenate 15 µM, (R)-pantothenate 36 µM, ATP 136 µM; kcat ATP 0.77 /s, (R)-pantothenate 1.11 /s, N5-Pan 0.93 /s, (R)-pantothenate 1.07 /s, (R)-pantothenate 0.551 /s, (R)-pantothenate 2.7 /s; evidence: experimental, PMID 3029083, 1311303, 7929447, 15136582, 12372838, 24333332, 24814884, 16357994, 21551303. Note: ATP binding to pantothenate kinase is highly cooperative; the Hill coefficient is 1.46 [PMID 7929447]. Kinetic parameters of the enzyme with various analogs are summarized in.
[coenzyme A biosynthesis I (bacteria)]
6. (R)-4'-phosphopantothenate + L-cysteine + CTP => H+ + diphosphate + CMP + R-4'-phosphopantothenoyl-L-cysteine (EC 6.3.2.5; P-PANTOCYSLIG-RXN)
   enzyme: phosphopantothenoylcysteine synthetase, encoded by dfp (b3639); cofactors: Mg2+; inhibited by (R)-4'-phosphopantothenate; Km (R)-4'-phosphopantothenate 290 µM, L-cysteine 240 µM; kcat (R)-4'-phosphopantothenate 53 /s; evidence: experimental, PMID 11278255, 12140293, 14686929
7. H+ + R-4'-phosphopantothenoyl-L-cysteine => 4'-phosphopantetheine + CO2 (EC 4.1.1.36; P-PANTOCYSDECARB-RXN)
   enzyme: 4'-phosphopantothenoylcysteine decarboxylase, encoded by dfp (b3639); cofactors: FMN; Km R-4'-phosphopantothenoyl-L-cysteine 780 µM; kcat R-4'-phosphopantothenoyl-L-cysteine 0.833333 /s; evidence: experimental, PMID 10922366, 11278255, 11427085. Note: Enzyme from E. coli B: [PMID 3307915]
8. H+ + 4'-phosphopantetheine + ATP => 3'-dephospho-CoA + diphosphate (EC 2.7.7.3; PANTEPADENYLYLTRAN-RXN)
   enzyme: pantetheine-phosphate adenylyltransferase, encoded by coaD (b3634); cofactors: Mg2+; inhibited by coenzyme A (competitive); Km ATP 220 µM, 3'-dephospho-CoA 17 µM, diphosphate 230 µM, 4'-phosphopantetheine 4.7 µM, 3'-dephospho-CoA 7 µM; kcat diphosphate 1.4 /s, ATP 1.59 /s, 4'-phosphopantetheine 1.37 /s, 3'-dephospho-CoA 3.3 /s; evidence: experimental, PMID 10480925, 12750020, 17873050. Note: Although enzyme assays have been performed in both the forward and reverse direction [PMID 10480925, 17873050], the removal of PPi by pyrophospatase in vivo will strongly favor the forward direction. The equilibrium constant in vitro is between 1.25 and 1.95, favoring the forward direction [PMID 17873050].
9. 3'-dephospho-CoA + ATP => H+ + coenzyme A + ADP (EC 2.7.1.24; DEPHOSPHOCOAKIN-RXN)
   enzyme: dephospho-CoA kinase, encoded by coaE (b0103); Km ATP 140 µM, 3'-dephospho-CoA 740 µM; evidence: experimental, PMID 11292795

Genes (9): panD, panB, panE, ilvC, panC, coaA, dfp, coaD, coaE
